Organism: Arabidopsis thaliana
Source: PlantGSEA

Genes (93):
ACA1 ACS6 ARPN AT1G02810 AT1G07400 AT1G14480 AT1G18740 AT1G20823 AT1G27200 AT1G33760 AT1G35210 AT1G43040 AT1G50040 AT1G54050 AT1G56540 AT1G57590 AT1G72240 AT1G72430 AT1G80130 AT2G27080 AT2G32140 AT2G39650 AT2G41640 AT2G47440 AT3G04640
AT3G10930 AT3G14200 AT3G19680 AT3G23170 AT3G23840 AT3G43430 AT3G44630 AT3G45320 AT3G57070 AT4G13800 AT4G24380 AT4G27280 AT4G27654 AT4G29780 AT4G34150 AT5G19240 AT5G20740 AT5G25240 AT5G44350 AT5G48570 AT5G51190 AT5G57070 BAP1 BBX29 BCS1
BME3 CAMBP25 CML23 CPK32 cPT4 DFL2 DIC2 ENODL14 ERF-1 ERF104 ERF5 ERF6 GAE1 GATL10 GBSS1 HSP70 KCS19 LEA3 MPK3 MSS3 MYB73 MYB77 MYBR1 NHL3 PBP1
PHI-1 PKS2 RD20 RIPK RPP13 RPS6 SHY2 SIB1 SQP1 STZ SZF1 TCH2 TCH4 TET8 TRM10 UCP5 XT1 XTH30

Set: TIWARI_2X4_BOTH-PLATFORM_DN
Down-2x4-List of genes that are upregulated or downregulated in both the platforms. (Table S3 PubmedID:20406451)
Collection: Literature
